# ferrocytochrome-b:nitrate oxidoreductase
KEGG reaction R00792

Equation
Nitrate + 2 Ferrocytochrome b <=> Nitrite + H2O + 2 Ferricytochrome b

Compounds
H2O (C00001, H2O)
Nitrite (C00088, HNO2)
Nitrate (C00244, HNO3)
Ferrocytochrome b (C06259)
Ferricytochrome b (C06260)

Substrate-product pairs
Nitrite / Nitrate (RC02812)

Enzymes
1.7.99.5 Deleted entry (EC 1.9.6.1)

Comment
nitrate reductase (cytochrome)
